Metoprine (USAN)
KEGG drug D00309

Properties
- Formula: C11H10Cl2N4
- Exact mass: 268.0283
- Mol weight: 269.1299

Efficacy
- Antineoplastic

Cross-references
- CAS: 7761-45-7
- PubChem: 7847375
- ChEMBL: CHEMBL264373
- PDB-CCD: C2M[PDBj]
- LigandBox: D00309
- NIKKAJI: J9.654G
